# yfiS to yfiR operon

Organism: Bacillus subtilis 168
Source: SubtiWiki

Genes in order:
1. yfiS (BSU_08380): unknown
2. yfiR (BSU_08370): transcriptional regulator (TetR family)

Activated by: tnrA
Repressed by: yfiR
